Various intracellular signaling molecules and pathways involved in HSCR
The roles of non-coding RNAs in Hirschsprung's disease. Yang Yang, et al. Noncoding RNA Res. 2024 Sep;9(3). PMC10990754, F1

Various intracellular signaling molecules and pathways involved in HSCR. Including receptors like RET, ENDRB; signaling proteins such as AKT, ERK; and transcription factors like SOX10, PHOX2B. Neurotrophic factors such as GDNF, ARTN, PSPN, and NTF3 interact with corresponding receptors GFRα1-4 and NTRK. Additionally, pathways like the NOTCH signaling pathway, Sonic Hedgehog (SHH) pathway, as well as other molecules (such as SEMA3C and SEMA3D), play significant roles in enteric neurons

Automatic matches of the figure's words to Homo sapiens gene names (unchecked): RET, GDNF, GFRAL, NRTN, ARTN, PSPN, NTF3, SOX10, PHOX2B, ZEB2, SHH, IHH, PROKR1, PROKR2, PROK2, NRG1, KIFBP, SEMA3D, SEMA3C
